Receptor: Kcnh1
Organism: Mus musculus
Protein name: Voltage-gated delayed rectifier potassium channel KCNH1

Ligands in cell-cell communication lists:
- Calm1 (Calmodulin-1): listed by NicheNet v1
- Calm2 (Calmodulin-2): listed by NicheNet v1
- Rabep1 (Rab GTPase-binding effector protein 1): listed by NicheNet v1; predicted